MNXR167826: reaction in the MetaNetX namespace

Reaction: hexadecanoate + a 2-acyl-sn-glycero-3-phosphocholine = a 1-hexadecanoyl-2-acyl-sn-glycero-3-phosphocholine + H2O
Not balanced or not checked.

The same reaction in each source database:
- Rhea 40507: a 1-hexadecanoyl-2-acyl-sn-glycero-3-phosphocholine + H2O = a 2-acyl-sn-glycero-3-phosphocholine + hexadecanoate + H(+)
